Text mining of the figure suggests these Homo sapiens genes: MAVS, TBK1, TRIM25, IRF3

Caption: Pattern diagram of H9N2 PB1 regulation of the RIG-I signaling pathway.The black arrows depict the RIG-I signaling pathway induced by IAV. The green arrow signifies the expression of H9N2 PB1 protein. The red arrows serve as indicators that H9N2 PB1 hijacks TRIM25 to facilitate autophagic degradation of MAVS
Paper: The PB1 protein of H9N2 influenza A virus inhibits antiviral innate immunity by targeting MAVS for TRIM25-mediated autophagic degradation. Jiawei Luo, et al. Poult Sci. 2025 Jan;104(1). PMC11666973, F6
Pathway figure: Pattern diagram of H9N2 PB1 regulation of the RIG-I signaling pathway
